# Neuraminidase (gene NA, UniProt Q6DPK2, HMDBP14376)

Organism: Influenza A virus (A/Gf/HK/38/2002(H5N1))
EC: 3.2.1.18
Specific function: Catalyzes the removal of terminal sialic acid residues from viral and cellular glycoconjugates. Cleaves off the terminal sialic acids on the glycosylated HA during virus budding to facilitate virus release. Additionally helps virus spread through the circulation by further removing sialic acids from the cell surface. These cleavages prevent self-aggregation and ensure the efficient spread of the progeny virus from cell to cell. Otherwise, infection would be limited to one round of replication. Described as a receptor-destroying enzyme because it cleaves a terminal sialic acid from the cellular receptors. May facilitate viral invasion of the upper airways by cleaving the sialic acid moieties on the mucin of the airway epithelial cells. Likely to plays a role in the budding process through its association with lipid rafts during intracellular transport. May additionally display a raft-association independent effect on budding. Plays a role in the determination of host range restriction on replication and virulence. Sialidase activity in late endosome/lysosome traffic seems to enhance virus replication.
Domains: Neur (PF00064)

## Gene Ontology
Biological process: carbohydrate metabolic process
Cellular component: integral to membrane; host cell plasma membrane; virion membrane
Molecular function: metal ion binding; exo-alpha-(2->3)-sialidase activity; exo-alpha-(2->6)-sialidase activity; exo-alpha-(2->8)-sialidase activity

## References
PMID 15241415